The Imipenum resistance-associated porin, CarO (CarO) Family (TC 1.B.63)

Transporter Classification Database family. Class 1: Channels/Pores; subclass 1.B: β-Barrel Porins.

Resistance to both imipenem and meropenem in multidrug-resistant clinical strains of Acinetobacter baumannii is associated with the loss of a heat-modifiable 25/29-kDa outer membrane protein called CarO, a channel-forming protein. Mass spectrometry analyses of this protein band detected another 25-kDa protein (called Omp25; TC# 1.B.1.11.1) with CarO. Both proteins presented similar physicochemical parameters (MW and pI). Siroy et al. (2005) overproduced and purified the two polypeptides as His-tagged recombinant proteins. Circular dichroism analyses demonstrated that the secondary structure of these proteins consist mainly of beta-strands with spectra typical of porins. They studied the channel-forming properties of both proteins by reconstitution into artificial lipid bilayers. CarO induced ion channels with a conductance value of 110 pS in 1 M KCl, but the Omp25 protein did not form channels despite its suggested porin function. The pores formed by CarO showed slight cation selectivity and no voltage closure. No specific imipenem binding site was found in CarO which may form non-specific monomeric channels.